Protein glycosylation in Saccharomyces cerevisiae (strain ATCC 204508 / S288c) (Baker's yeast) (part 1 of 2)

Class: Protein modification

Member: Chitobiosyldiphosphodolichol beta-mannosyltransferase, gene ALG1 (YBR110W), UniProt P16661, EC 2.4.1.142
  an N,N'-diacetylchitobiosyl-diphospho-di-trans,poly-cis-dolichol + GDP-alpha-D-mannose => a beta-D-Man-(1->4)-beta-D-GlcNAc-(1->4)-alpha-D-GlcNAc-diphospho-di-trans,poly-cis-dolichol + GDP + H(+) [RHEA:13865] PMID:15044395, PMID:29939232
  Location: Endoplasmic reticulum membrane; Single-pass membrane protein
  Evidence for the pathway: experimental (PMID:15044395, PMID:29939232)
Member: GDP-Man:Man(3)GlcNAc(2)-PP-Dol alpha-1,2-mannosyltransferase, gene ALG11 (YNL048W), UniProt P53954, EC 2.4.1.131
  an alpha-D-Man-(1->3)-[alpha-D-Man-(1->6)]-beta-D-Man-(1->4)-beta-D-GlcNAc-(1->4)-alpha-D-GlcNAc-diphospho-di-trans,poly-cis-dolichol + 2 GDP-alpha-D-mannose => an alpha-D-Man-(1->2)-alpha-D-Man-(1->2)-alpha-D-Man-(1->3)-[alpha-D-Man-(1->6)]-beta-D-Man-(1->4)-beta-D-GlcNAc-(1->4)-alpha-D-GlcNAc-diphospho-di-trans,poly-cis-dolichol + 2 GDP + 2 H(+) [RHEA:29523] PMID:16878994, PMID:19929855, PMID:11278778
  Location: Endoplasmic reticulum membrane; Single-pass membrane protein
  Function: GDP-Man:Man(3)GlcNAc(2)-PP-Dol alpha-1,2-mannosyltransferase that operates in the biosynthetic pathway of dolichol-linked oligosaccharides, the glycan precursors employed in protein asparagine (N)-glycosylation. The assembly of dolichol-linked oligosaccharides begins on the cytosolic side of the endoplasmic reticulum membrane and finishes in its lumen. The sequential addition of sugars to dolichol pyrophosphate produces dolichol-linked oligosaccharides containing fourteen sugars, including two GlcNAcs, nine mannoses and three glucoses. Once assembled, the oligosaccharide is transferred from the lipid to nascent proteins by oligosaccharyltransferases. Catalyzes, on the cytoplasmic face of the endoplasmic reticulum, the addition of the fourth and fifth mannose residues to the dolichol-linked oligosaccharide chain, to produce Man(5)GlcNAc(2)-PP-dolichol core oligosaccharide (PubMed:11278778, PubMed:16878994, PubMed:19929855). Man(5)GlcNAc(2)-PP-dolichol is a substrate for ALG3, the following enzyme in the biosynthetic pathway (PubMed:11308030).
  Evidence for the pathway: experimental (PMID:11278778, PMID:16878994)
Member: Dol-P-Man:Man(7)GlcNAc(2)-PP-Dol alpha-1,6-mannosyltransferase, gene ALG12 (YNR030W), UniProt P53730, EC 2.4.1.260
  an alpha-D-Man-(1->2)-alpha-D-Man-(1->2)-alpha-D-Man-(1->3)-[alpha-D-Man-(1->2)-alpha-D-Man-(1->3)-alpha-D-Man-(1->6)]-beta-D-Man-(1->4)-beta-D-GlcNAc-(1->4)-alpha-D-GlcNAc-diphospho-di-trans,poly-cis-dolichol + a di-trans,poly-cis-dolichyl beta-D-mannosyl phosphate => an alpha-D-Man-(1->2)-alpha-D-Man-(1->2)-alpha-D-Man-(1->3)-[alpha-D-Man-(1->2)-alpha-D-Man-(1->3)-[alpha-D-Man-(1->6)]-alpha-D-Man-(1->6)]-beta-D-Man-(1->4)-beta-D-GlcNAc-(1->4)-alpha-D-GlcNAc-diphospho-di-trans,poly-cis-dolichol + a di-trans,poly-cis-dolichyl phosphate + H(+) [RHEA:29535] PMID:15987956
  Location: Endoplasmic reticulum membrane; Multi-pass membrane protein
  Function: Mannosyltransferase that operates in the biosynthetic pathway of dolichol-linked oligosaccharides, the glycan precursors employed in protein asparagine (N)-glycosylation. The assembly of dolichol-linked oligosaccharides begins on the cytosolic side of the endoplasmic reticulum membrane and finishes in its lumen. The sequential addition of sugars to dolichol pyrophosphate produces dolichol-linked oligosaccharides containing fourteen sugars, including two GlcNAcs, nine mannoses and three glucoses. Once assembled, the oligosaccharide is transferred from the lipid to nascent proteins by oligosaccharyltransferases. In the lumen of the endoplasmic reticulum, adds the eighth mannose residue in an alpha-1,6 linkage onto Man(7)GlcNAc(2)-PP-dolichol to produce Man(8)GlcNAc(2)-PP-dolichol.
  Evidence for the pathway: experimental (PMID:15987956)
Member: Alpha-1,3/1,6-mannosyltransferase ALG2, gene ALG2 (YGL065C), UniProt P43636, EC 2.4.1.132, 2.4.1.257
  a beta-D-Man-(1->4)-beta-D-GlcNAc-(1->4)-alpha-D-GlcNAc-diphospho-di-trans,poly-cis-dolichol + GDP-alpha-D-mannose => an alpha-D-Man-(1->3)-beta-D-Man-(1->4)-beta-D-GlcNAc-(1->4)-alpha-D-GlcNAc-diphospho-di-trans,poly-cis-dolichol + GDP + H(+) [RHEA:29515] PMID:16878994, PMID:35136180
  an alpha-D-Man-(1->3)-beta-D-Man-(1->4)-beta-D-GlcNAc-(1->4)-alpha-D-GlcNAc-diphospho-di-trans,poly-cis-dolichol + GDP-alpha-D-mannose => an alpha-D-Man-(1->3)-[alpha-D-Man-(1->6)]-beta-D-Man-(1->4)-beta-D-GlcNAc-(1->4)-alpha-D-GlcNAc-diphospho-di-trans,poly-cis-dolichol + GDP + H(+) [RHEA:29519] PMID:16878994, PMID:35136180
  Location: Endoplasmic reticulum membrane; Multi-pass membrane protein
  Function: Mannosylates Man(2)GlcNAc(2)-dolichol diphosphate and Man(1)GlcNAc(2)-dolichol diphosphate to form Man(3)GlcNAc(2)-dolichol diphosphate.
  Evidence for the pathway: experimental (PMID:16878994)
Member: Dol-P-Man:Man(5)GlcNAc(2)-PP-Dol alpha-1,3-mannosyltransferase, gene ALG3 (YBL082C), UniProt P38179, EC 2.4.1.258
  an alpha-D-Man-(1->2)-alpha-D-Man-(1->2)-alpha-D-Man-(1->3)-[alpha-D-Man-(1->6)]-beta-D-Man-(1->4)-beta-D-GlcNAc-(1->4)-alpha-D-GlcNAc-diphospho-di-trans,poly-cis-dolichol + a di-trans,poly-cis-dolichyl beta-D-mannosyl phosphate => an alpha-D-Man-(1->2)-alpha-D-Man-(1->2)-alpha-D-Man-(1->3)-[alpha-D-Man-(1->3)-alpha-D-Man-(1->6)]-beta-D-Man-(1->4)-beta-D-GlcNAc-(1->4)-alpha-D-GlcNAc-diphospho-di-trans,poly-cis-dolichol + a di-trans,poly-cis-dolichyl phosphate + H(+) [RHEA:29527] PMID:11308030
  Location: Endoplasmic reticulum membrane; Multi-pass membrane protein
  Function: Dol-P-Man:Man(5)GlcNAc(2)-PP-Dol alpha-1,3-mannosyltransferase that operates in the biosynthetic pathway of dolichol-linked oligosaccharides, the glycan precursors employed in protein asparagine (N)-glycosylation. The assembly of dolichol-linked oligosaccharides begins on the cytosolic side of the endoplasmic reticulum membrane and finishes in its lumen. The sequential addition of sugars to dolichol pyrophosphate produces dolichol-linked oligosaccharides containing fourteen sugars, including two GlcNAcs, nine mannoses and three glucoses. Once assembled, the oligosaccharide is transferred from the lipid to nascent proteins by oligosaccharyltransferases. In the lumen of the endoplasmic reticulum, adds the first dolichyl beta-D-mannosyl phosphate derived mannose in an alpha-1,3 linkage to Man(5)GlcNAc(2)-PP-dolichol to produce Man(6)GlcNAc(2)-PP-dolichol.
  Evidence for the pathway: experimental (PMID:11308030)
Member: Dolichyl-phosphate beta-glucosyltransferase, gene ALG5 (YPL227C), UniProt P40350, EC 2.4.1.117
  a di-trans,poly-cis-dolichyl phosphate + UDP-alpha-D-glucose => a di-trans,poly-cis-dolichyl beta-D-glucosyl phosphate + UDP [RHEA:15401] PMID:8076653
  Location: Endoplasmic reticulum membrane; Single-pass membrane protein
  Evidence for the pathway: experimental (PMID:8076653)
Member: Dolichyl pyrophosphate Man9GlcNAc2 alpha-1,3-glucosyltransferase, gene ALG6 (YOR002W), UniProt Q12001, EC 2.4.1.267
  an alpha-D-Man-(1->2)-alpha-D-Man-(1->2)-alpha-D-Man-(1->3)-[alpha-D-Man-(1->2)-alpha-D-Man-(1->3)-[alpha-D-Man-(1->2)-alpha-D-Man-(1->6)]-alpha-D-Man-(1->6)]-beta-D-Man-(1->4)-beta-D-GlcNAc-(1->4)-alpha-D-GlcNAc-diphospho-di-trans,poly-cis-dolichol + a di-trans,poly-cis-dolichyl beta-D-glucosyl phosphate => an alpha-D-Glc-(1->3)-alpha-D-Man-(1->2)-alpha-D-Man-(1->2)-alpha-D-Man-(1->3)-[alpha-D-Man-(1->2)-alpha-D-Man-(1->3)-[alpha-D-Man-(1->2)-alpha-D-Man-(1->6)]-alpha-D-Man-(1->6)]-beta-D-Man-(1->4)-beta-D-GlcNAc-(1->4)-alpha-D-GlcNAc-diphospho-di-trans,poly-cis-dolichol + a di-trans,poly-cis-dolichyl phosphate + H(+) [RHEA:30635] PMID:8877369
  Location: Endoplasmic reticulum membrane; Multi-pass membrane protein
  Evidence for the pathway: experimental (PMID:8877369)
Member: UDP-N-acetylglucosamine--dolichyl-phosphate N-acetylglucosaminephosphotransferase, gene ALG7 (YBR243C), UniProt P07286, EC 2.7.8.15
  a di-trans,poly-cis-dolichyl phosphate + UDP-N-acetyl-alpha-D-glucosamine => an N-acetyl-alpha-D-glucosaminyl-diphospho-di-trans,poly-cis-dolichol + UMP [RHEA:13289] PMID:6096695
  Cofactors: Mg(2+)
  Regulation: Inhibited by natural nucleoside antibiotic tunicamycin, which acts as a structural analog and competitor of UDP-GlcNAc.
  Location: Endoplasmic reticulum membrane; Multi-pass membrane protein
  Function: UDP-N-acetylglucosamine--dolichyl-phosphate N-acetylglucosaminephosphotransferase that operates in the biosynthetic pathway of dolichol-linked oligosaccharides, the glycan precursors employed in protein asparagine (N)-glycosylation. The assembly of dolichol-linked oligosaccharides begins on the cytosolic side of the endoplasmic reticulum membrane and finishes in its lumen. The sequential addition of sugars to dolichol pyrophosphate produces dolichol-linked oligosaccharides containing fourteen sugars, including two GlcNAcs, nine mannoses and three glucoses. Once assembled, the oligosaccharide is transferred from the lipid to nascent proteins by oligosaccharyltransferases. Catalyzes the initial step of dolichol-linked oligosaccharide biosynthesis, transferring GlcNAc-1-P from cytosolic UDP-GlcNAc onto the carrier lipid dolichyl phosphate (P-dolichol), yielding GlcNAc-P-P-dolichol embedded in the cytoplasmic leaflet of the endoplasmic reticulum membrane.
  Evidence for the pathway: curator inference (PMID:6096695)
Member: Dolichyl pyrophosphate Glc1Man9GlcNAc2 alpha-1,3-glucosyltransferase, gene ALG8 (YOR067C), UniProt P40351, EC 2.4.1.265
  an alpha-D-Glc-(1->3)-alpha-D-Man-(1->2)-alpha-D-Man-(1->2)-alpha-D-Man-(1->3)-[alpha-D-Man-(1->2)-alpha-D-Man-(1->3)-[alpha-D-Man-(1->2)-alpha-D-Man-(1->6)]-alpha-D-Man-(1->6)]-beta-D-Man-(1->4)-beta-D-GlcNAc-(1->4)-alpha-D-GlcNAc-diphospho-di-trans,poly-cis-dolichol + a di-trans,poly-cis-dolichyl beta-D-glucosyl phosphate => an alpha-D-Glc-(1->3)-alpha-D-Glc-(1->3)-alpha-D-Man-(1->2)-alpha-D-Man-(1->2)-alpha-D-Man-(1->3)-[alpha-D-Man-(1->2)-alpha-D-Man-(1->3)-[alpha-D-Man-(1->2)-alpha-D-Man-(1->6)]-alpha-D-Man-(1->6)]-beta-D-Man-(1->4)-beta-D-GlcNAc-(1->4)-alpha-D-GlcNAc-diphospho-di-trans,poly-cis-dolichol + a di-trans,poly-cis-dolichyl phosphate + H(+) [RHEA:31307] PMID:3536907
  Location: Endoplasmic reticulum membrane; Multi-pass membrane protein
  Evidence for the pathway: experimental (PMID:3536907)
Member: Alpha-1,2-mannosyltransferase ALG9, gene ALG9 (YNL219C), UniProt P53868, EC 2.4.1.259, 2.4.1.261
  an alpha-D-Man-(1->2)-alpha-D-Man-(1->2)-alpha-D-Man-(1->3)-[alpha-D-Man-(1->3)-alpha-D-Man-(1->6)]-beta-D-Man-(1->4)-beta-D-GlcNAc-(1->4)-alpha-D-GlcNAc-diphospho-di-trans,poly-cis-dolichol + a di-trans,poly-cis-dolichyl beta-D-mannosyl phosphate => an alpha-D-Man-(1->2)-alpha-D-Man-(1->2)-alpha-D-Man-(1->3)-[alpha-D-Man-(1->2)-alpha-D-Man-(1->3)-alpha-D-Man-(1->6)]-beta-D-Man-(1->4)-beta-D-GlcNAc-(1->4)-alpha-D-GlcNAc-diphospho-di-trans,poly-cis-dolichol + a di-trans,poly-cis-dolichyl phosphate + H(+) [RHEA:29531] PMID:15987956
  an alpha-D-Man-(1->2)-alpha-D-Man-(1->2)-alpha-D-Man-(1->3)-[alpha-D-Man-(1->2)-alpha-D-Man-(1->3)-[alpha-D-Man-(1->6)]-alpha-D-Man-(1->6)]-beta-D-Man-(1->4)-beta-D-GlcNAc-(1->4)-alpha-D-GlcNAc-diphospho-di-trans,poly-cis-dolichol + a di-trans,poly-cis-dolichyl beta-D-mannosyl phosphate => an alpha-D-Man-(1->2)-alpha-D-Man-(1->2)-alpha-D-Man-(1->3)-[alpha-D-Man-(1->2)-alpha-D-Man-(1->3)-[alpha-D-Man-(1->2)-alpha-D-Man-(1->6)]-alpha-D-Man-(1->6)]-beta-D-Man-(1->4)-beta-D-GlcNAc-(1->4)-alpha-D-GlcNAc-diphospho-di-trans,poly-cis-dolichol + a di-trans,poly-cis-dolichyl phosphate + H(+) [RHEA:29539] PMID:15987956
  Location: Endoplasmic reticulum membrane; Multi-pass membrane protein
  Function: Mannosyltransferase that operates in the biosynthetic pathway of dolichol-linked oligosaccharides, the glycan precursors employed in protein asparagine (N)-glycosylation. The assembly of dolichol-linked oligosaccharides begins on the cytosolic side of the endoplasmic reticulum membrane and finishes in its lumen. The sequential addition of sugars to dolichol pyrophosphate produces dolichol-linked oligosaccharides containing fourteen sugars, including two GlcNAcs, nine mannoses and three glucoses. Once assembled, the oligosaccharide is transferred from the lipid to nascent proteins by oligosaccharyltransferases. In the lumen of the endoplasmic reticulum, catalyzes the addition of the seventh and ninth alpha-1,2-linked mannose residues to Man(6)GlcNAc(2)-PP-dolichol and Man(8)GlcNAc(2)-PP-dolichol respectively.
  Evidence for the pathway: experimental (PMID:15987956)
Member: Dolichyldiphosphatase, gene CAX4 (YGR036C), UniProt P53223, EC 3.6.1.43
  a di-trans,poly-cis-dolichyl diphosphate + H2O = a di-trans,poly-cis-dolichyl phosphate + phosphate + H(+) [RHEA:14385] PMID:11504728
  Location: Endoplasmic reticulum membrane; Multi-pass membrane protein
  Function: Non-essential protein which is required for efficient N-glycosylation. Necessary for maintaining optimal levels of dolichol-linked oligosaccharides. Hydrolyzes dolichyl pyrophosphate at a very high rate and dolichyl monophosphate at a much lower rate. Does not act on phosphatidate.
Member: Polyprenal reductase, gene DFG10 (YIL049W), UniProt P40526, EC 1.3.1.94
  a di-trans,poly-cis-polyprenal + NADPH + H(+) => a di-trans,poly-cis-dolichal + NADP(+) [RHEA:80727] PMID:38821050
  Location: Endoplasmic reticulum membrane; Multi-pass membrane protein
  Function: Plays a key role in early steps of protein N-linked glycosylation by being involved in the conversion of polyprenol into dolichol (PubMed:20637498, PubMed:38821050). Acts as a polyprenal reductase that mediates the reduction of polyprenal into dolichal in a NADP-dependent mechanism (PubMed:38821050). Dolichols are required for the synthesis of dolichol-linked monosaccharides and the oligosaccharide precursor used for N-glycosylation (PubMed:20637498, PubMed:38821050).
  Evidence for the pathway: experimental (PMID:20637498, PMID:38821050)
Member: Dol-P-Glc:Glc(2)Man(9)GlcNAc(2)-PP-Dol alpha-1,2-glucosyltransferase, gene DIE2 (YGR227W), UniProt P50076, EC 2.4.1.256
  an alpha-D-Glc-(1->3)-alpha-D-Glc-(1->3)-alpha-D-Man-(1->2)-alpha-D-Man-(1->2)-alpha-D-Man-(1->3)-[alpha-D-Man-(1->2)-alpha-D-Man-(1->3)-[alpha-D-Man-(1->2)-alpha-D-Man-(1->6)]-alpha-D-Man-(1->6)]-beta-D-Man-(1->4)-beta-D-GlcNAc-(1->4)-alpha-D-GlcNAc-diphospho-di-trans,poly-cis-dolichol + a di-trans,poly-cis-dolichyl beta-D-glucosyl phosphate => a alpha-D-Glc-(1->2)-alpha-D-Glc-(1->3)-alpha-D-Glc-(1->3)-alpha-D-Man-(1->2)-alpha-D-Man-(1->2)-alpha-D-Man-(1->3)-[alpha-D-Man-(1->2)-alpha-D-Man-(1->3)-[alpha-D-Man-(1->2)-alpha-D-Man-(1->6)]-alpha-D-Man-(1->6)]-beta-D-Man-(1->4)-beta-D-GlcNAc-(1->4)-alpha-D-GlcNAc-diphospho-di-trans,poly-cis-dolichol + a di-trans,poly-cis-dolichyl phosphate + H(+) [RHEA:29543] PMID:9597543
  Location: Endoplasmic reticulum membrane; Multi-pass membrane protein
  Evidence for the pathway: experimental (PMID:9597543)
Member: Dolichol-phosphate mannosyltransferase, gene DPM1 (YPR183W), UniProt P14020, EC 2.4.1.83
  a di-trans,poly-cis-dolichyl phosphate + GDP-alpha-D-mannose => a di-trans,poly-cis-dolichyl beta-D-mannosyl phosphate + GDP [RHEA:21184] PMID:15548536, PMID:3053713, PMID:35028934
  Cofactors: Mg(2+), Mn(2+), Ca(2+)
  Regulation: Inhibited by acetylsalicylic acid (aspirin).
  Location: Endoplasmic reticulum membrane; Single-pass type IV membrane protein; Cytoplasmic side
  Evidence for the pathway: curator inference (PMID:3053713)
Member: Guanosine-diphosphatase, gene GDA1 (YEL042W), UniProt P32621, EC 3.6.1.42
  GDP + H2O = GMP + phosphate + H(+) [RHEA:22156]
  Location: Golgi apparatus membrane; Single-pass type II membrane protein
  Function: After transfer of sugars to endogenous macromolecular acceptors, the enzyme converts nucleoside diphosphates to nucleoside monophosphates which in turn exit the Golgi lumen in a coupled antiporter reaction, allowing entry of additional nucleotide sugar from the cytosol.
Member: Glycolipid 2-alpha-mannosyltransferase, gene KRE2 (YDR483W), UniProt P27809, EC 2.4.1.-
  Cofactors: Mn(2+)
  Location: Golgi apparatus membrane; Single-pass type II membrane protein
  Function: Mannosyltransferase that transfers an alpha-D-mannosyl residue from GDP-mannose into lipid-linked oligosaccharide, forming an alpha-(1->2)-D-mannosyl-D-mannose linkage. Required for the attachment of the third mannose residue of O-linked saccharides.
Member: Alpha-1,2 mannosyltransferase KTR1, gene KTR1 (YOR099W), UniProt P27810, EC 2.4.1.-
  Cofactors: Mn(2+)
  Location: Golgi apparatus membrane; Single-pass type II membrane protein
  Function: Mannosyltransferase that transfers a mannose residue from GDP-mannose to a range of acceptors in vitro, forming an alpha-(1->2)-D-mannosyl-D-mannose linkage.
Member: Probable mannosyltransferase KTR2, gene KTR2 (YKR061W), UniProt P33550, EC 2.4.1.-
  Location: Golgi apparatus membrane; Single-pass type II membrane protein
  Function: Involved in N-linked glycosylation. Transfers an alpha-D-mannosyl residue from GDP-mannose into lipid-linked oligosaccharide, forming an alpha-(1->2)-D-mannosyl-D-mannose linkage.
Member: Mannosyltransferase KTR6, gene KTR6 (YPL053C), UniProt P54070, EC 2.4.1.-
  Location: Membrane; Single-pass type II membrane protein
  Function: Glycosyltransferase that transfers an alpha-D-mannosyl residue from GDP-mannose into lipid-linked oligosaccharide, forming an alpha-(1->2)-D-mannosyl-D-mannose linkage. Required for addition of mannosylphosphate in yeast mannan. Recognizes any oligosaccharides with at least one alpha-1,2-linked mannobiose unit.
Member: ER degradation-enhancing alpha-mannosidase-like protein 1, gene MNL1 (YHR204W), UniProt P38888, EC 3.2.1.210, 3.2.1.24
  Hydrolysis of terminal, non-reducing alpha-D-mannose residues in alpha-D-mannosides. PMID:19124653, PMID:21700223
  N(4)-(alpha-D-Man-(1->2)-alpha-D-Man-(1->2)-alpha-D-Man-(1->3)-[alpha-D-Man-(1->3)-[alpha-D-Man-(1->2)-alpha-D-Man-(1->6)]-alpha-D-Man-(1->6)]-beta-D-Man-(1->4)-beta-D-GlcNAc-(1->4)-beta-D-GlcNAc)-L-asparaginyl-[protein] (N-glucan mannose isomer 8A1,2,3B1,3) + H2O = N(4)-(alpha-D-Man-(1->2)-alpha-D-Man-(1->2)-alpha-D-Man-(1->3)-[alpha-D-Man-(1->3)-[alpha-D-Man-(1->6)]-alpha-D-Man-(1->6)]-beta-D-Man-(1->4)-beta-D-GlcNAc-(1->4)-beta-D-GlcNAc)-L-asparaginyl-[protein] (N-glucan mannose isomer 7A1,2,3B3) + beta-D-mannose [RHEA:56044] PMID:19124653, PMID:21700223
  Cofactors: Ca(2+)
  Location: Endoplasmic reticulum lumen
  Function: Alpha-1,2-specific exomannosidase involved in endoplasmic reticulum-associated degradation (ERAD) via delivering fs misfolded glycoproteins to proteasomes (PubMed:11254655, PubMed:11375935, PubMed:15078901, PubMed:15215312, PubMed:15809311). Forms a complex with PDI1 to process unfolded protein-bound Man8GlcNAc2 oligosaccharides to Man7GlcNAc2, promoting degradation in unfolded protein response. The MNL11-PDI1 complex initiates ERAD by performing two crucial reactions on glycoprotein substrates, trimming the glycan and reducing disulfide bonds. The mannosidase component MNL1 uses its CTD to act on globular, misfolded proteins, generating an exposed alpha1,6-mannose residue that serves as a degradation signal. In a subsequent reaction, the PDI11 component of the complex uses GSH to reduce the disulfides of the demannosylated protein, gen- erating an unfolded polypeptide that can be retrotranslocated across the ER membrane (PubMed:19124653, PubMed:21700223, PubMed:39930008).
  Evidence for the pathway: by similarity
Member: Putative endoplasmic reticulum mannosidase MNL2, gene MNL2 (YLR057W), UniProt Q12205, EC 3.2.1.-
  Cofactors: Ca(2+)
  Location: Endoplasmic reticulum membrane; Single-pass type II membrane protein
  Function: Putative mannosidase involved in glycoprotein quality control since it is involved in the targeting of misfolded glycoproteins for ER-associated protein degradation (ERAD).
  Evidence for the pathway: by similarity
Member: Alpha-1,3-mannosyltransferase MNN1, gene MNN1 (YER001W), UniProt P39106, EC 2.4.1.-
  Location: Golgi apparatus membrane; Single-pass type II membrane protein
  Function: Responsible for addition of the terminal mannose residues to the outer chain of core N-linked polysaccharides and to O-linked mannotriose. Implicated in late Golgi modifications.
Member: Alpha-1,2-mannosyltransferase MNN2, gene MNN2 (YBR015C), UniProt P38069, EC 2.4.1.-
  Location: Golgi apparatus membrane; Single-pass type II membrane protein
  Function: Alpha-1,2-mannosyltransferase, responsible for addition of the first alpha-1,2-linked mannose to form the branches on the mannan backbone of oligosaccharides.
Member: Alpha-1,2-mannosyltransferase MNN5, gene MNN5 (YJL186W), UniProt P46982, EC 2.4.1.-
  Location: Golgi apparatus, cis-Golgi network
  Function: Responsible for addition of first and second mannose residues to the outer chain of core N-linked polysaccharides and to O-linked mannotriose. Implicated in late Golgi modifications.
Member: Mannan polymerase complexes subunit MNN9, gene MNN9 (YPL050C), UniProt P39107
  Location: Endoplasmic reticulum membrane; Single-pass type II membrane protein. Golgi apparatus membrane; Single-pass type II membrane protein
  Function: The M-Pol I and M-Pol II complexes possess alpha-1,6-mannosyltransferase activity and are probably involved in the elongation of the mannan backbone of N-linked glycans on cell wall and periplasmic proteins. May also provide alpha-1,2-mannosyltransferase activity to the M-Pol I complex.
